Organism: Homo sapiens

Subunits:
Caveolin-1 (CAV1, UniProt Q03135). May act as a scaffolding protein within caveolar membranes. Interacts directly with G-protein alpha subunits and can functionally regulate their activity (By similarity). Involved in the costimulatory signal essential for T-cell receptor (TCR)-mediated T-cell activation. Its binding to DPP4 induces T-cell proliferation and NF-kappa-B activation in a T-cell receptor/CD3-dependent manner. Recruits CTNNB1 to caveolar membranes and may regulate CTNNB1-mediated signaling through the Wnt pathway.
Dystroglycan (DAG1, UniProt Q14118). The dystroglycan complex is involved in a number of processes including laminin and basement membrane assembly, sarcolemmal stability, cell survival, peripheral nerve myelination, nodal structure, cell migration, and epithelial polarization.
Nitric oxide synthase, endothelial (NOS3, UniProt P29474), EC 1.14.13.39. Produces nitric oxide (NO) which is implicated in vascular smooth muscle relaxation through a cGMP-mediated signal transduction pathway. NO mediates vascular endothelial growth factor (VEGF)-induced angiogenesis in coronary vessels and promotes blood clotting through the activation of platelets. Isoform eNOS13C: Lacks eNOS activity, dominant-negative form that may down-regulate eNOS activity by forming heterodimers with isoform 1.
Epsilon-sarcoglycan (SGCE, UniProt O43556). Component of the sarcoglycan complex, a subcomplex of the dystrophin-glycoprotein complex which forms a link between the F-actin cytoskeleton and the extracellular matrix.
Utrophin (UTRN, UniProt P46939). May play a role in anchoring the cytoskeleton to the plasma membrane.

Enzyme or complex: UTM-SGCE-DAG1-CAV1-NOS3 complex